Quinidine
Rattus norvegicus, Comparative Toxicogenomics Database, MeSH D011802

Quinidine results in decreased expression of mRNA:
- Acadm, Cyb5r3, Gstm3, Lipc, Myc, Otc, Pklr, Ptma, Tnfrsf1a, Tp53 (PMID 17522070)

Quinidine results in increased expression of mRNA:
- Aldoa, Ceacam1, Fga, Fgb, Hibadh, Lbp, S100a9, Timp1 (PMID 17522070)

Quinidine results in decreased activity of protein:
- Cyp2c6 (PMID 12814958)
- Slco1a1 (PMID 11883641)

Quinidine affects the activity of protein:
- Abcb1b (PMID 12626638)

Interactions in context:
- Quinidine inhibits the reaction [CYP2D2 protein results in increased metabolism of 3-(2-(N,N-diethyl-N-methylammonium)ethyl)-7-methoxy-4-methylcoumarin] (PMID 19858067)
- [Quinidine results in decreased activity of CYP2D6 protein] which results in decreased glutathionylation of Duloxetine Hydrochloride (PMID 20669986)
- Quinidine inhibits the reaction [KCNK9 protein results in increased transport of Potassium] (PMID 10734076)
- [Quinidine analog results in decreased activity of SLC22A1 protein] which results in decreased import of Phenylephrine (PMID 21140131)
- [Quinidine analog results in decreased activity of SLC22A1 protein] which results in decreased import of Synephrine (PMID 21140131)
- Quinidine inhibits the reaction [SLCO1A1 protein results in increased uptake of estradiol-17 beta-glucuronide] (PMID 11883641)

Effects on cell and tissue processes:
- Quinidine inhibits the reaction [retrorsine results in increased cell death], in Hepatocytes, Cells, Cultured (PMID 24799337)
- Quinidine promotes the reaction [Chloroquine results in increased cell death], in Hepatocytes (PMID 17265541)
- Quinidine results in decreased cell population proliferation, in Hepatocytes (PMID 26055650)
- Quinidine inhibits the reaction [Propafenone results in decreased cellular metabolic process], in Hepatocytes, Cells, Cultured (PMID 35442037)
- Quinidine promotes the reaction [4-fluoromethamphetamine results in decreased cellular metabolic process], in Hepatocytes, Cells, Cultured (PMID 34655687)
- Quinidine promotes the reaction [M8OI compound results in decreased cellular metabolic process], in Pancreas, Cell Line (PMID 36603777)
- Quinidine promotes the reaction [Chloroquine results in decreased glutathione biosynthetic process], in Hepatocytes (PMID 17265541)
- Quinidine promotes the reaction [Chloroquine results in increased lipid catabolic process], in Hepatocytes (PMID 17265541)
- Quinidine results in increased phospholipid biosynthetic process, in Hepatocytes, Cell Line (PMID 28552552)
- Quinidine affects polyamine metabolic process, in Microsomes, Liver (PMID 38346634)
- [Quinidine affects polyamine metabolic process] which results in decreased metabolism of N-(1,3-dimethylbutyl)-N'-phenyl-p-phenylenediamine quinone, in Microsomes, Liver (PMID 38346634)
- Quinidine affects quinone metabolic process, in Microsomes, Liver (PMID 38346634)
- [Quinidine affects quinone metabolic process] which results in decreased metabolism of N-(1,3-dimethylbutyl)-N'-phenyl-p-phenylenediamine quinone, in Microsomes, Liver (PMID 38346634)
- Quinidine results in decreased regulation of heart rate, in Heart (PMID 200729)
